# Oxalosuccinate
KEGG compound C05379
Also called: Oxalosuccinic acid

Properties
- Formula: C6H6O7
- Exact mass: 190.0114
- Mol weight: 190.11

Reactions
- Oxalosuccinate <=> 2-Oxoglutarate + CO2 (R00268, EC 1.1.1.42)
- Isocitrate + NADP+ <=> Oxalosuccinate + NADPH + H+ (R01899, EC 1.1.1.42)
- ATP + 2-Oxoglutarate + HCO3- <=> ADP + Orthophosphate + Oxalosuccinate (R08201, EC 6.4.1.7)

Pathways
- Citrate cycle (TCA cycle) (map00020)
- Metabolic pathways (map01100)
- Biosynthesis of secondary metabolites (map01110)
- Microbial metabolism in diverse environments (map01120)
- 2-Oxocarboxylic acid metabolism (map01210)

Modules
- Methylaspartate cycle (M00740)

Cross-references
- CAS: 1948-82-9
- PubChem: 7753
- NIKKAJI: J13.032J
